KCNE2: pathway-derived functional interactions
Reactome functional interaction network. Organism: Homo sapiens.

KCNE2 is functionally linked, without direction, to [same complex] AKAP9, KCNH2, KCNQ1.